EC 3.2.1.23: beta-galactosidase (BRENDA) (part 1 of 15)
Reaction: beta-D-galactopyranosyl-(1-4)-beta-D-galactopyranosyl-(1-6)-beta-D-galactopyranosyl-(1-3)-beta-D-galactopyranose + 3 H2O = 4 beta-D-galactopyranose
Class: Hydrolases > Glycosylases > Glycosidases, i.e. enzymes that hydrolyse O- and S-glycosyl compounds
Synonyms: More, galactanase, driselase, exo-beta-(1->3)-D-galactanase, lactase, galactosidase, beta, beta-lactosidase, beta-D-lactosidase, beta-D-glactanase, p-nitrophenyl beta-galactosidase, lactosylceramidase II, beta-galase, Maxilact, Hydrolact, S 2107, Lactozym, Trilactase, Oryzatym, Sumiklat, endo-beta-galactosidase, LPH, BGA, Acid beta-galactosidase, beta-D-galactoside galactohydrolase, Exo-(1-->4)-beta-D-galactanase, SR12 protein, LACS, H-BgaS, BgaS, beta-Gal II, betaGly4, GALA, lactase phlorizin hydrolase, LacA, beta-galactosidase I, beta-galactosidase II, beta-galactosidase III, beta-galactosidase IV, BGL1, Lactozym 3000L, Maxilact-L/2000, GALB, GAL1, galactosidase, Aabeta-gal, beta-gal, XG-specific beta-galactosidase, hcbetagal, BGT I, BGT II, YesZ, beta-D-galactosidase, B-GAL, BgaX, beta galactosidase, cold-active beta-galactosidase, BglAp, YH4502, beta-galactosidase, BgaBM, Gal-5, Gal-2, beta-Gal 1, beta-Gal 2, beta-D-galactohydrolase, EABase, BbgI, BbgII, BbgIII, BbgIV, BgaB, SPD_0065 protein, BGAL, BgalA, senescence-associated beta-galactosidase, SA-betagal, CTP-beta-gal, ONPGase, SA-beta-GAL, ZD410, gherkin lactase, Ss beta-gal, SSO3019, PF1208, BgaH, Hlac_2868, betagal, bgaD, SSU0587, BgAP, Gal4, Gal2, Gal3, PRGH1, MeBglD2, betaGS, XC1214, BGAL1, BGAL2, BGAL3, BGAL4, BGAL5, BGAL6, BGAL7, BGAL8, BGAL9, BGAL10, BGAL11, BGAL12, BGAL13, BGAL14, BGAL15, BGAL16, BGAL17
KEGG pathways: Galactose metabolism; Glycosaminoglycan degradation; Glycosphingolipid biosynthesis - ganglio series; Sphingolipid metabolism; Starch and sucrose metabolism
MetaCyc pathways: cellulose degradation II (fungi); cyclobis-(1rarr6)-alpha-nigerosyl degradation; lactose degradation III; xyloglucan degradation II (exoglucanase)
BRENDA pathways: cellulose degradation; metabolism of disaccharids

Verheijen, F.; Brossmer, R.; Galjaard, H. Purification of acid beta-galactosidase and acid neuraminidase from bovine testis: evidence for an enzyme complex (1982), Biochem. Biophys. Res. Commun., 108, 868-875.
Organisms: Bos taurus
Localisation: lysosome
Source tissue: testis
Purification: acid neuraminidase and beta-galactosidase are present as an enzyme complex

Crueger, A.; Crueger, W. Carbohydrates (1984), Biotechnology (Kieslich, K. , ed. ) Verlag Chemie, Weinheim, 6A, 421-457.
Organisms: Aspergillus niger, Aspergillus oryzae, Caldariella acidophila, Curvularia inaequalis, Escherichia coli, Fusarium verticillioides, Geobacillus stearothermophilus, Geobacillus stearothermophilus HRI, Kluyveromyces lactis, Kluyveromyces marxianus, Kluyveromyces sp., Lactobacillus delbrueckii subsp. bulgaricus, Lactobacillus sp. 'thermophilus', Leuconostoc citrovorum, Mycothermus thermophilus, Niallia circulans, Penicillium multicolor, Rhizomucor miehei, Rhizomucor pusillus, Saccharomyces anamensis, Saccharomyces cerevisiae, Sinorhizobium meliloti, Sporotrichum sp., Streptomyces coelicolor, Thermomyces lanuginosus, Thermothelomyces heterothallicus, Trichocladium griseum, Umbelopsis vinacea, Weizmannia coagulans, Zygosaccharomyces lactis
Substrates and products: lactose + H2O -> D-glucose + D-galactose [Escherichia coli, Geobacillus stearothermophilus, Aspergillus niger, Weizmannia coagulans, Niallia circulans, Kluyveromyces marxianus, Aspergillus oryzae, Kluyveromyces lactis, Penicillium multicolor, Caldariella acidophila, Geobacillus stearothermophilus HRI]
KM: 12-17 mM for lactose [Kluyveromyces lactis]; 14 mM for lactose [Kluyveromyces marxianus]; 50 mM for lactose [Weizmannia coagulans, Aspergillus oryzae]; 85 mM for lactose [Aspergillus niger, Aspergillus oryzae]
pH optimum: 3-4 [Aspergillus niger]; 5 [Aspergillus oryzae, Caldariella acidophila]; 6.5-7 [Kluyveromyces lactis]; 6.6 [Escherichia coli, Kluyveromyces marxianus]; 7.2 [Escherichia coli]
Temperature optimum: 30-35 °C [Kluyveromyces marxianus, Kluyveromyces lactis]; 35 °C [Escherichia coli]; 55 °C [Aspergillus niger, Weizmannia coagulans, Aspergillus oryzae]
pH stability: 2.5-7 (stable) [Aspergillus oryzae]; 2.5-8 (stable) [Aspergillus niger]; 6-8 (stable) [Escherichia coli]; 6.5-7.5 (stable) [Kluyveromyces marxianus, Kluyveromyces lactis]
Thermal stability: 55 °C [Escherichia coli, Aspergillus niger, Weizmannia coagulans, Niallia circulans]; 55 °C (half-life: at least 1.5 h) [Geobacillus stearothermophilus]; 60 °C (half-life: 1 h) [Geobacillus stearothermophilus]; 65 °C [Aspergillus niger]; 65 °C (half-life: 10 min) [Geobacillus stearothermophilus]
Application: nutrition [Aspergillus oryzae]; nutrition (hydrolysis of whey ultrafiltrate from continous production of ethanol with Kluyveromyces sp. yields a sweet syrup which can be used as sweetener) [Kluyveromyces sp.]; nutrition (production of a sweetener for food industry by hydrolysis of lactose in permeate whey) [Saccharomyces cerevisiae]; nutrition (lactase entrapped in cellulose-triacetate fibers is originally used to produce low lactose milk) [Kluyveromyces lactis]; nutrition (conversion of cheese whey into a sweet protein-rich syrup which can be used in baked goods and ice cream) [Aspergillus niger]

Wallenfels, K.; Weil, R. beta-Galactosidase (1972), The Enzymes, 3rd Ed. (Boyer, P. D. , ed. ), 7, 617-663.
Organisms: Aeromonas caviae, Bacillus subtilis, Bos taurus, Enterobacter cloacae, Escherichia coli, Escherichia coli ML 309, Escherichia coli ML 35, Hamamotoa singularis, Helix pomatia, Homo sapiens, Kluyveromyces lactis, Lactococcus lactis, Ovis aries, Paracolobactrum aerogenoides, Priestia megaterium, Rattus norvegicus, Saccharomyces fragilis, Shigella dysenteriae, Streptococcus pneumoniae, Tritrichomonas suis
Reaction and mechanism: beta-D-galactopyranosyl-(1-4)-beta-D-galactopyranosyl-(1-6)-beta-D-galactopyranosyl-(1-3)-beta-D-galactopyranose + 3 H2O = 4 beta-D-galactopyranose (mechanism) [Escherichia coli]
Substrates and products: 2,4-dinitrophenyl-beta-D-galactoside + H2O -> 2,4-dinitrophenol + beta-D-galactose [Escherichia coli]; 2,4-dinitrophenyl-beta-D-glucoside + H2O -> 2,4-dinitrophenol + beta-D-glucose (activity is 10000 times lower than with 2,4-dinitrophenyl-beta-D-galactoside) [Escherichia coli]; 2-phenylethyl-beta-D-galactoside + H2O -> 2-phenylethanol + beta-D-galactose [Escherichia coli]; allolactose + H2O -> D-galactose + D-glucose [Escherichia coli]; beta-D-galactosyl azide + H2O -> azide + beta-D-galactose [Escherichia coli]; beta-D-galactosyl fluoride + H2O -> fluoride + beta-D-galactose [Escherichia coli]; butyl O-beta-D-galactoside + H2O -> butanol + beta-D-galactose [Escherichia coli]; butyl O-beta-galactoside + H2O -> butanol + beta-D-galactose [Escherichia coli]; ethyl-beta-D-galactoside + H2O -> ethanol + beta-D-galactose [Escherichia coli]; lactose + H2O -> D-glucose + D-galactose [Escherichia coli, Homo sapiens, Rattus norvegicus, Escherichia coli ML 309, Escherichia coli ML 35]; methyl O-beta-galactoside + H2O -> methanol + beta-D-galactose [Escherichia coli]; transgalactosylation with o-nitrophenyl-beta-D-galactoside or phenyl-beta-D-galactoside as galactosyl donor and methanol, glycerol, 2-mercaptoethanol, Tris or 2-phenylethyl alcohol as acceptor [Escherichia coli, Escherichia coli ML 309, Escherichia coli ML 35]; synthesis of beta-D-galactosides by the direct condensation of free galactose and alcohols [Escherichia coli, Escherichia coli ML 309, Escherichia coli ML 35]; p-nitrophenyl alpha-L-arabinoside + H2O -> p-nitrophenol + alpha-L-arabinose [Escherichia coli, Bos taurus, Escherichia coli ML 309, Escherichia coli ML 35]; p-nitrophenyl-beta-D-galactoside + H2O -> p-nitrophenol + beta-D-galactose [Escherichia coli, Homo sapiens, Rattus norvegicus, Bos taurus, Priestia megaterium, Escherichia coli ML 309, Escherichia coli ML 35]; phenyl-beta-D-galactoside + H2O -> phenol + beta-D-galactose [Escherichia coli]
Metals and ions: Ca2+ [Rattus norvegicus, Kluyveromyces lactis]; Ca2+ (0.01 mM, activation at low concentrations in a system containing Na+ at optimal concentration) [Escherichia coli]; Co2+ [Saccharomyces fragilis]; Co2+ (0.1 mM, activation in a system containing Na+ at optimal concentration) [Escherichia coli]; Fe2+ (0.01-0.1 mM, activation in a system containing Na+ at optimal concentration) [Escherichia coli]; K+ [Saccharomyces fragilis, Kluyveromyces lactis]; K+ (activates hydrolysis of p-nitrophenyl-beta-D-galactoside and p-nitrophenyl alpha-L-arabinoside more effectively than Na+) [Escherichia coli]; K+ (activates hydrolysis of lactose more effectively than Na+) [Escherichia coli]; Mg2+ [Saccharomyces fragilis, Kluyveromyces lactis]; Mg2+ (0.1-10 mM, activation in a system containing Na+ at optimal concentration) [Escherichia coli]; Mn2+ [Rattus norvegicus, Saccharomyces fragilis]; Mn2+ (0.01-0.1 mM, activation in a system containing Na+ at optimal concentration) [Escherichia coli]; Na+ [Rattus norvegicus, Kluyveromyces lactis]; Na+ (activates hydrolysis of o-nitrophenyl-beta-D-galactoside more effectively than K+) [Escherichia coli]; Ni2+ (0.1 mM, activation in a system containing Na+ at optimal concentration) [Escherichia coli]; Zn2+ (0.01-0.1 mM, activation in a system containing Na+ at optimal concentration) [Escherichia coli]
Inhibitors (-): 2,4-dinitrophenyl-2-deoxy-2-chloro-beta-D-galactoside [Escherichia coli]; 2-mercaptoethanol [Escherichia coli]; citrate [Escherichia coli]; EDTA [Saccharomyces fragilis, Streptococcus pneumoniae]; ethanolamine [Escherichia coli]; ethylenediamine [Escherichia coli]; mercaptoethylamine [Escherichia coli]; n-Propanol [Escherichia coli]
KM: 0.02 mM for 2-phenylethyl-beta-D-galactoside [Escherichia coli]; 0.03 mM for p-nitrophenyl-beta-D-galactoside [Escherichia coli]; 0.12 mM for 2,4-dinitrophenyl-beta-D-galactoside [Escherichia coli]; 0.69 mM for butyl O-beta-D-galactoside [Escherichia coli]; 2.83 mM for beta-D-galactosyl azide [Escherichia coli]; 5.5 mM for lactose [Escherichia coli]; 6.9 mM for methyl O-beta-galactoside [Escherichia coli]; 8.3 mM for allolactose [Escherichia coli]
kcat: 26 s-1 for beta-D-galactosyl azide [Escherichia coli]
Specific activity: assay methods [Escherichia coli]
Localisation: lysosome [Rattus norvegicus, Bos taurus]
Source tissue: brain [Rattus norvegicus, Bos taurus]; intestine [Homo sapiens, Bos taurus]
Post-translational modification: glycoprotein [Rattus norvegicus]; glycoprotein (enzyme from calf intestine contains 88% carbohydrate) [Bos taurus]; no modification (enzyme contains no carbohydrate or phosphate) [Escherichia coli]
Subunits: tetramer (4 * 135000, low speed sedimentation without reaching equilibrium in urea hydrochloride) [Streptococcus pneumoniae]; tetramer (4 * 118000, equilibrium sedimentation in 8 M urea) [Escherichia coli]
Molecular weight: 118000 Da (4 * 118000, equilibrium sedimentation in 8 M urea) [Escherichia coli]; 135000 Da (4 * 135000, low speed sedimentation without reaching equilibrium in urea hydrochloride) [Streptococcus pneumoniae]; 516000 Da (strain ML 309, calculation from sedimentation and diffusion data) [Escherichia coli]; 521000 Da (strain ML 35, calculation from sedimentation and diffusion data) [Escherichia coli]
pH optimum: 6.8 [Saccharomyces fragilis]; 6.8 (hydrolysis of o-nitrophenyl-beta-D-galactoside, in presence of 2 mM Mg2+) [Escherichia coli]; 7.4 (hydrolysis of o-nitrophenyl-beta-D-galactoside, without Mg2+) [Escherichia coli]
Thermal stability: enzyme becomes remarkably heat labile in the presence of fructose 1,6-diphosphate [Escherichia coli]; 55 °C (40 min, in presence of 0.1 M mercaptoethanol and 0.01 MgCl2, 50% loss of activity. Without mercaptoethanol complete loss of activity after 10 min) [Escherichia coli]
Purification: partial [Homo sapiens]

Athes, V.; Lange, R.; Combes, D. Influence of polyols on the structural properties of Kluyveromyces lactis beta-galactosidase under high hydrostatic pressure (1998), Eur. J. Biochem., 255, 206-211.
Organisms: Kluyveromyces lactis
Stability: dissociation and partial unfolding of the dimeric enzyme under high hydrostatic pressure, more resistant in presence of polyols

Wallenfels, K.; Malhotra, O.M. beta-Galactosidase (1960), The Enzymes, 2nd Ed (Boyer, P. D. , Lardy, H. , Myrbäck, K. , eds. ), 4, 409-430.
Organisms: Aspergillus flavus, Aspergillus niger, Aspergillus oryzae, Bos taurus, Canis lupus familiaris, Capra hircus, Escherichia coli, Escherichia coli K 12, Escherichia coli ML 308, Escherichia coli ML 309, Felis catus, Helix pomatia, Homo sapiens, Klebsiella aerogenes, Malus sp., Medicago sativa, Neurospora sp., Oryctolagus cuniculus, Ovis aries, Prunus armeniaca, Prunus persica, Saccharomyces fragilis, Shigella sonnei, Coffea sp., Prunus dulcis
Protein: coffee [Coffea sp.]; almond [Prunus dulcis]
Reaction and mechanism: beta-D-galactopyranosyl-(1-4)-beta-D-galactopyranosyl-(1-6)-beta-D-galactopyranosyl-(1-3)-beta-D-galactopyranose + 3 H2O = 4 beta-D-galactopyranose (mechanism) [Escherichia coli]
Substrates and products: allolactose + H2O -> D-galactose + D-glucose [Escherichia coli, Escherichia coli K 12, Escherichia coli ML 308, Escherichia coli ML 309]; alpha-lactose + H2O -> D-galactose + D-glucose [Escherichia coli]; lactose + H2O -> D-glucose + D-galactose [Homo sapiens, Aspergillus niger, Aspergillus oryzae]; lactose + H2O -> D-glucose + D-galactose (alpha-lactose) [Escherichia coli, Escherichia coli K 12, Escherichia coli ML 308, Escherichia coli ML 309]; methyl salicylate beta-D-galactoside + H2O -> methyl salicylate + beta-D-galactose [Escherichia coli]; o-nitrophenyl-beta-D-galactoside + H2O -> o-nitrophenol + beta-D-galactose [Escherichia coli, Homo sapiens, Bos taurus, Aspergillus niger, Medicago sativa, Saccharomyces fragilis, Aspergillus oryzae, Escherichia coli K 12, Escherichia coli ML 308, Escherichia coli ML 309]; p-nitrophenyl-beta-D-galactoside + H2O -> p-nitrophenol + beta-D-galactose [Escherichia coli, Homo sapiens, Bos taurus, Aspergillus niger, Felis catus, Escherichia coli K 12, Escherichia coli ML 308, Escherichia coli ML 309]; phenyl-beta-D-galactoside + H2O -> phenol + beta-D-galactose [Escherichia coli, Escherichia coli K 12, Escherichia coli ML 308, Escherichia coli ML 309]; thio-(o-nitrophenyl)-beta-D-galactoside + H2O -> thio-(o-nitrophenol) + beta-D-galactose [Escherichia coli]
Metals and ions: K+ [Medicago sativa, Saccharomyces fragilis]; K+ (activates hydrolysis of lactose more effectively than Na+) [Escherichia coli]; Mg2+ [Medicago sativa, Saccharomyces fragilis]; Mg2+ (strain ML 308 shows absolute requirement, strain ML 309 does not) [Escherichia coli]; Na+ [Medicago sativa, Felis catus]; Na+ (activates hydrolysis of o-nitrophenyl-beta-D-galactoside more effectively than K+) [Escherichia coli]
Inhibitors (-): Ag+ [Aspergillus oryzae, Escherichia coli]; Cd2+ [Escherichia coli]; Cu2+ [Aspergillus oryzae, Escherichia coli, Saccharomyces fragilis]; Hg2+ [Aspergillus oryzae, Escherichia coli, Felis catus, Medicago sativa, Saccharomyces fragilis]; Pb2+ [Escherichia coli]; PCMB [Escherichia coli]; Zn2+ [Escherichia coli]
KM: influence of temperature on Km-value of o-nitrophenyl-beta-D-galactoside [Escherichia coli]; 0.0513 mM for p-nitrophenyl-beta-D-galactoside (with 0.05 M NaCl) [Escherichia coli]; 0.12 mM for thio-(o-nitrophenyl)-beta-D-galactoside [Escherichia coli]; 0.161 mM for o-nitrophenyl-beta-D-galactoside (with 0.05 M NaCl) [Escherichia coli]; 0.445 mM for p-nitrophenyl-beta-D-galactoside (without NaCl) [Escherichia coli]; 0.95 mM for o-nitrophenyl-beta-D-galactoside (without NaCl) [Escherichia coli]; 1.47 mM for phenyl-beta-D-galactoside (with 0.05 M NaCl) [Escherichia coli]; 1.9 mM for alpha-lactose (with 0.05 M NaCl) [Escherichia coli]; 2.5 mM for methyl salicylate beta-D-galactoside [Escherichia coli]; 3.23 mM for phenyl-beta-D-galactoside (without NaCl) [Escherichia coli]; 7.52 mM for alpha-lactose (without NaCl) [Escherichia coli]; 8.3 mM for allolactose (without NaCl) [Escherichia coli]
Source tissue: intestinal juice [Homo sapiens]; intestine [Homo sapiens]; intestine (mucous membrane) [Bos taurus]; mammary gland [Bos taurus, Felis catus, Capra hircus]; saliva [Homo sapiens]
pH optimum: 6.6 (in presence of 0.05 M NaCl, strain ML 309) [Escherichia coli]; 7.2-7.3 (30°C, phosphate buffer, strain K-12) [Escherichia coli]; 7.7 (20°C, 0.05 M Tris-acetate buffer, strain ML 309) [Escherichia coli]
Stability: 4 M urea, irreversible inactivation [Escherichia coli]

Steers, E.; Cuatrecasas, P. beta-Galactosidase (1974), Methods Enzymol., 34, 350-358.
Organisms: Escherichia coli, Priestia megaterium
Substrates and products: p-nitrophenyl-beta-D-galactoside + H2O -> p-nitrophenol + beta-D-galactose [Escherichia coli, Priestia megaterium]
Inhibitors (-): N-bromoacetylgalactosamine (reactivation with mercaptoethanol) [Escherichia coli]

Yariv, J. beta-Galactosidase (1977), Methods Enzymol., 46, 398-403.
Organisms: Escherichia coli
Inhibitors (-): N-bromoacetylgalactosamine
Specific activity: a method that allows measurement of catalytic activity of a site in a preparation containing inactive protein wether homologous or foreign

Fanning, S.; O'Gara, F. Cloning and characterization of a novel beta-galactosidase-coding gene from Rhizobium meliloti (1988), Gene, 71, 57-64.
Organisms: Sinorhizobium meliloti
Cloning: expression in Escherichia coli, complementation of a lactose-negative Escherichia coli mutant

Nakanishi, K.; Matsuno, R.; Torii, K.; Yamamoto, K.; Kamikubo, T. Properties of immobilized beta-D-galactosidase from Bacillus circulans (1983), Enzyme Microb. Technol., 5, 115-120.
Organisms: Niallia circulans
Substrates and products: lactose + H2O -> D-glucose + D-galactose (product: glucose + galactose + considerable amounts of trisaccharides and tetrasaccharides + trace amounts of oligosaccharides)
Inhibitors (-): oligosaccharides (oligosaccharides which are produced as a by-product in the hydrolysis of lactose promote a reversible inactivation of the immobilized enzyme. The inactivation can be reduced by having the reaction in a continuous stirred reactor at a high percent conversion of lactose or by using any immobilized enzyme having a low specific activity)
KM: 41.7 mM for lactose
Specific activity: highest activity for hydrolysis of lactose is obtained with immobilization onto Duolite ES-762
pH optimum: 6 (hydrolysis of lactose); 6.5-8.2 (immobilized enzyme)
Temperature optimum: 60 °C (hydrolysis of lactose in buffer solution); 65 °C (hydrolysis of lactose in skim milk)
Thermal stability: 50 °C (half-life of immobilized enzyme in a continuous stirred reactor: 50 days); 55 °C (half-life of immobilized enzyme in a continuous stirred reactor: 15 days)

Sarto, V.; Marzetti, A.; Focher, B. beta-D-Galactosidases immobilized on soluble matrices: kinetic and stability (1985), Enzyme Microb. Technol., 7, 515-520.
Organisms: Aspergillus niger, Aspergillus oryzae, Saccharomyces fragilis
Substrates and products: o-nitrophenyl-beta-D-galactoside + H2O -> o-nitrophenol + beta-D-galactose [Aspergillus niger, Saccharomyces fragilis, Aspergillus oryzae]
KM: 1.17 mM for o-nitrophenyl-beta-D-galactoside (enzyme immobilized on sucrose-polycarolein) [Aspergillus niger]; 1.34 mM for o-nitrophenyl-beta-D-galactoside (soluble enzyme) [Saccharomyces fragilis]; 1.56 mM for o-nitrophenyl-beta-D-galactoside (enzyme immobilized on sucrose-polycarolein) [Aspergillus oryzae]; 1.61 mM for o-nitrophenyl-beta-D-galactoside (enzyme immobilized on sucrose-polyacrolein) [Saccharomyces fragilis]; 1.63 mM for o-nitrophenyl-beta-D-galactoside (soluble enzyme) [Aspergillus niger]; 1.64 mM for o-nitrophenyl-beta-D-galactoside (soluble enzyme) [Aspergillus oryzae]; 1.65 mM for o-nitrophenyl-beta-D-galactoside (enzyme immobilized on sucrose sulfate-polyacrolein) [Aspergillus niger]
pH optimum: 4-4.5 (free and immobilized enzymes) [Aspergillus niger]; 4.5-5.5 (free and immobilized enzymes) [Aspergillus oryzae]; 6.5-7.5 (free and immobilized enzymes) [Saccharomyces fragilis]
pH stability: 4-8 (30 min, enzyme immobilized on sucrose-polyacrolein, stable) [Aspergillus oryzae]; 4.4-8 (30 min, soluble enzyme and enzyme immobilized on sucrose sulfate-polyacrolein, stable) [Aspergillus oryzae]; 4.4-8 (30 min, pH 4.4: soluble and immobilized enzymes, stable, pH 8.0: immobilized enzymes are stable, soluble enzyme loses 29% of its activity) [Aspergillus niger]; 6 [Aspergillus oryzae]; 6 (30 min, 84% loss of activity of soluble enzyme, 57% loss of the enzyme immobilized on sucrose sulfate-polyacrolein, 59% loss of activity of the enzyme immobilized on sucrose polyacrolein) [Saccharomyces fragilis]; 7 (30 min, soluble and immobilized enzymes, stable) [Saccharomyces fragilis]; 8 (30 min, 28% loss of activity of soluble enzyme, 31% loss of the enzyme immobilized on sucrose sulfate-polyacrolein, 23% loss of activity of the enzyme immobilized on sucrose polyacrolein) [Saccharomyces fragilis]
Thermal stability: thermostability of soluble and immobilized enzymes at enzyme concentration 0.1-15 mg/ml [Aspergillus niger, Saccharomyces fragilis, Aspergillus oryzae]; 25 °C (30 min, soluble and immobilized enzymes, stable) [Aspergillus niger, Saccharomyces fragilis, Aspergillus oryzae]
Storage: 4°C, immobilized enzymes, stable [Aspergillus niger, Saccharomyces fragilis, Aspergillus oryzae]

Baret, J.L. Large-scale production and application of immobilized lactase (1987), Methods Enzymol., 136, 411-423.
Organisms: Aspergillus niger, Aspergillus oryzae
pH optimum: 3-3.5 (immobilized enzyme) [Aspergillus niger]; 3.5-4 (soluble enzyme) [Aspergillus niger]; 4-4.5 (immobilized enzyme) [Aspergillus niger]; 4.5-5 (soluble enzyme) [Aspergillus oryzae]
Temperature optimum: 50-55 °C (soluble enzyme) [Aspergillus oryzae]; 55-60 °C (soluble enzyme) [Aspergillus niger]
pH stability: 3-8 (stable) [Aspergillus niger]; 3.5-8 (stable) [Aspergillus oryzae]
Application: nutrition (large-scale production and application of immobilized enzyme in the production of sweetener by hydrolysis of lactose in wheys) [Aspergillus niger, Aspergillus oryzae]

Adams, R.M.; Yoast, S.; Mainzer, S.E.; Moon, K.; Palombella, A.L.; Estell, D.A.; Power, S.D.; Schmidt, B.F. Characterization of two cold-sensitive mutants of the beta-galactosidase from Lactobacillus delbruckii subsp. Bulgaricus (1994), J. Biol. Chem., 8, 5666-5672.
Organisms: Lactobacillus delbrueckii
Protein: subsp. bulgaricus, wild type enzyme and mutant enzymes P429S and L317F
Substrates and products: o-nitrophenyl-beta-D-galactoside + H2O -> o-nitrophenol + beta-D-galactose
KM: 0.365 mM for o-nitrophenyl-beta-D-galactoside (wild-type enzyme, at 11-45°C); 0.371 mM for o-nitrophenyl-beta-D-galactoside (mutant enzyme L317F, 11-45°C); 0.479 mM for o-nitrophenyl-beta-D-galactoside (mutant enzyme P429S, at 11-45°C)
Variants: L317F (maximal velocity deviates from that of wild-type enzyme only at lower temperatures, in 2 mM Mg2+. This temperature-dependent effect can be suppressed by increasing the Mg2+ concentration)
Subunits: dimer (2 * 110000, wild-type enzyme and mutant enzymes L317D and P429S, SDS-PAGE)
Molecular weight: 110000 Da (2 * 110000, wild-type enzyme and mutant enzymes L317D and P429S, SDS-PAGE); 220000 Da (gel filtration)

Tulsiani, D.R.P.; Skudlarek, M.D.; Araki, Y.; Orgebin-Christ, M.C. Purification and characterization of two forms of beta-D-galactosidase from rat epididymal luminal fluid: evidence for their role in the modification of sperm plasma membrane glycoproteins (1995), Biochem. J., 305, 41-50.
Organisms: Rattus norvegicus
Natural substrates and products: degalactosylation of peanut agglutinin-positive glycoprotein of MW 130000-150000 Da, present in the caput sperm
Substrates and products: galactosyl-fetuin + H2O -> galactose + fetuin; galactosyl-ovomucoid + H2O -> galactose + ovomucoid; p-nitrophenyl-beta-D-galactoside + H2O -> p-nitrophenol + beta-D-galactose
KM: 0.34 mM for p-nitrophenyl-beta-D-galactoside (97000 da enzyme form and 84000 Da enzyme form)
Source tissue: epididymis (epididymal luminal fluid)
Post-translational modification: glycoprotein (the two enzyme forms mainly contain high mannose/hybrid-type, and biantennary complex-type oligosaccharides. The 84000 Da enzyme form contains 13.4 mg sugar per 100 mg enzyme, the 97000 Da enzyme form contains 28.3 mg sugar per 100 mg of enzyme, the 84000 Da enzyme form contains 1.9 mg of N-acetylneuraminic acid per 100 mg enzyme, the 97000 Da enzyme form contains 6.3 mg of N-acetylneuraminic acid per 100 mg enzyme)
Subunits: x * 84000, and a second enzyme form of MW 97000 Da, SDS-PAGE; x * 97000, and a second enzyme form of MW 84000 Da, SDS-PAGE
Molecular weight: 84000 Da (x * 84000, and a second enzyme form of MW 97000 Da, SDS-PAGE); 97000 Da (x * 97000, and a second enzyme form of MW 84000 Da, SDS-PAGE)
pH optimum: 3.5 (hydrolysis of p-nitrophenyl-beta-D-galactoside); 6.4-6.8 (hydrolysis of galactosyl-fetuin)
Storage: -20°C, complete inactivation after a few days; 0-4°C, 0.2-0.3 mg of protein per ml, 10 mM Tris/HCl buffer, 0.1 M NaCl, 0.02% sodium azide, both enzyme forms, stable for 3 months
Purification: a 84000 Da enzyme form and a 97000 Da enzyme form

Saito, T.; Honda, H.; Iijima, S.; Kobayashi, T. Isolation of thermostable beta-galactosidase gene from a thermophilic anaerobe and its expression in Escherichia coli (1989), Enzyme Microb. Technol., 11, 302-305.
Organisms: Bacteria
Protein: obligatory anaerobic, thermophilic, Gram-gegative strain NA10
pH optimum: 6
Temperature optimum: 78 °C
Thermal stability: 70 °C (3 h, in presence of 2-mercaptoethanol, enzyme from transformant and from strain NA10, stable); 75 °C (3 h, in presence of 2-mercaptoethanol, enzyme from transformant is stable, enzyme form strain NA10 loses 29% of its activity); 80 °C (3 h, 37% loss of activity of transformant enzyme, 95% loss of activity of enzyme form strain NA10)
Cloning: expression in Escherichia coli

Fujimoto, H.; Miyasato, M.; Ito, Y.; Sasaki, T.; Ajisaka, K. Purification and properties of recombinant beta-galactosidase from Bacillus circulans (1998), Glycoconj. J., 15, 155-160.
Organisms: Niallia circulans
Substrates and products: transglycosylation; high selectivity for oligosaccharides which have terminal beta1-3 linked galactose residues, no hydrolysis of beta1-4 linked galactooligosaccharides; p-nitrophenyl-beta-D-galactoside + H2O -> p-nitrophenol + beta-D-galactose
KM: 0.69 mM for p-nitrophenyl-beta-D-galactoside
Specific activity: 5.13 µmol/min/mg
Subunits: monomer (1 * 62000, SDS-PAGE)
Molecular weight: 62000 Da (1 * 62000, SDS-PAGE); 67000 Da (gel filtration)
pH optimum: 4-10 (about 60% of maximal activity at pH 4.0 and at pH 10.0); 5-6
Temperature optimum: 60 °C
Temperature range: 40-70 °C (about 45% of maximal activity at 40°C and at 70°C)
pH stability: 5-9 (stable)
Thermal stability: 50 °C (stable below)
Cloning: expression in Escherichia coli
Purification: recombinant enzyme

Fenton, D.M. Solvent treatment for beta-galactosidase release from yeast cells (1982), Enzyme Microb. Technol., 4, 229-232.
Organisms: Kluyveromyces marxianus
Purification: a method for the release of beta-D-galactosidase from yeast cells, particularly suited to industrial-scale enzyme recoveries

Boos, W. Synthesis of (2R)-glycerol-o-beta-D-galactopyranoside by beta-galactosidase (1982), Methods Enzymol., 89, 59-64.
Organisms: Escherichia coli
Substrates and products: (2R)-glycerol-O-D-beta-galactopyranoside + H2O -> beta-D-galactose + glycerol
Application: synthesis (simple and inexpensive method for synthesizing (2R)-glycerol-O-D-beta-galactopyranoside by utilization of the transgalalactosylating properties of beta-galactosidase and the chloroform solubility of a derivative of (2R)-glycerol-O-D-beta-galactopyranoside that is formed by the transfer of galactose onto isopropylidene glycerol)

Kobayashi, T.; Hirose, Y.; Ohmiya, K.; Shimizu, S.; Uchino, F. Thermostable beta-galactosidase from Bacillus acidocaldarius and its immobilization (1978), J. Ferment. Technol., 56, 309-314.
Organisms: Alicyclobacillus acidocaldarius, Alicyclobacillus acidocaldarius HM-1
Protein: and strain 11-1O [Alicyclobacillus acidocaldarius, Alicyclobacillus acidocaldarius HM-1]
Substrates and products: lactose + H2O -> D-glucose + D-galactose [Alicyclobacillus acidocaldarius, Alicyclobacillus acidocaldarius HM-1]; o-nitrophenyl-beta-D-galactoside + H2O -> o-nitrophenol + beta-D-galactose [Alicyclobacillus acidocaldarius, Alicyclobacillus acidocaldarius HM-1]
KM: 0.1 mM for lactose (strain HM-1) [Alicyclobacillus acidocaldarius]; 0.12 mM for lactose (strain 11-1O) [Alicyclobacillus acidocaldarius]
Temperature optimum: 65 °C (strain HM-1) [Alicyclobacillus acidocaldarius]; 70 °C (strain 11-1O) [Alicyclobacillus acidocaldarius]
Thermal stability: 50 °C (half-life of immobilized enzyme from strain 11-1O at pH 6.5 when lactose solution is passed through the column is 42 days, when bovine milk is passed through the column the half-life is 32 days) [Alicyclobacillus acidocaldarius]

Sekimata, M.; Ogura, K.; Tsumuraya, Y.; Hashimoto, Y.; Yamamoto, S. A beta-galactosidase from radish (Raphanus sativus L.) seeds (1989), Plant Physiol., 90, 567-574.
Organisms: Raphanus sativus
Protein: L. var. hortensis cv. Aokubi
Substrates and products: 4-methylumbelliferyl-beta-D-galactoside + H2O -> 4-methylumbelliferone + beta-D-galactose; beta-1,3-galactobiose + H2O -> beta-D-galactose; beta-1,3-galactotriose + H2O -> ?; beta-1,6-galactobiose + H2O -> beta-D-galactose; beta-1,6-galactotriose + H2O -> ?; beta-D-Galp-(1->3)-beta-D-Galp-(1->3)-D-galactitol + H2O -> beta-D-Galp-(1->3)-D-galactitol + D-galactopyranose; beta-D-Galp-(1->6)-beta-D-Galp-(1->6)-D-galactitol + H2O -> beta-D-Galp-(1->6)-D-galactitol + D-galactopyranose; lactose + H2O -> D-glucose + D-galactose; methyl beta-D-galactohexaoside + H2O -> ? (beta-1,6-linked); methyl beta-D-galactopentaoside + H2O -> ? (beta-1,3-linked or beta-1,6-linked); methyl beta-D-galactotetraoside + H2O -> ? (beta-1,3-linked); methyl O-beta-galactoside + H2O -> methanol + beta-D-galactose; specifically splits off beta-1,3-linked and beta-1,6-linked D-galactosyl residues from the nonreducing ends, their rates of hydrolysis increases with increasing chain length; o-nitrophenyl-beta-D-galactoside + H2O -> o-nitrophenol + beta-D-galactose; p-nitrophenyl-beta-D-galactoside + H2O -> p-nitrophenol + beta-D-galactose
Activators (+): Triton X-100 (0.01%, enhances activity)
Inhibitors (-): Ag+ (1 mM, almost complete inhibition); Cu2+ (1 mM, almost complete inhibition); D-arabinose (10 mM, 15% inhibition); D-fucose (10 mM, 20% inhibition); D-galactal (potent, competitive); D-galactono-1,4-lactone (potent, competitive); D-galactose (10 mM D-galactose, 60% inhibition); Fe3+ (1 mM, almost complete inhibition); Hg2+ (1 mM, almost complete inhibition); iodoacetate (1 mM, 52% inhibition); L-arabinose (10 mM, 18% inhibition); L-fucose (10 mM, 30% inhibition); Mn2+ (1 mM, almost complete inhibition); PCMB; SDS (0.01%, complete inactivation)
KM: 0.46 mM for p-nitrophenyl-beta-D-galactoside; 1.19 mM for o-nitrophenyl-beta-D-galactoside; 1.27 mM for 4-methylumbelliferyl-beta-D-galactoside; 4.87 mM for beta-1,3-galactotriose; 7.79 mM for beta-1,3-galactobiose; 8.55 mM for lactose
Specific activity: 5.62 µmol/min/mg
Source tissue: radicle (epidermal cells, intercellular space of cortical cells, endodermis surrounding a vascular bundle); seed
pH optimum: 4 (hydrolysis of p-nitrophenyl-beta-D-galactoside or beta-1,3-galactobiose)
pH stability: 3.5-8.5 (4°C, 24 h, stable)
Thermal stability: 40 °C (pH 4.0, 10 min, stable up to); 55 °C (pH 4.0, 10 min, complete inactivation)